# TERF2-RAP1 complex

Organism: Homo sapiens

## Subunits
Double-strand break repair protein MRE11A (MRE11A, UniProt P49959). Component of the MRN complex, which plays a central role in double-strand break (DSB) repair, DNA recombination, maintenance of telomere integrity and meiosis. The complex possesses single-strand endonuclease activity and double-strand- specific 3'-5' exonuclease activity, which are provided by MRE11A. RAD50 may be required to bind DNA ends and hold them in close proximity. This could facilitate searches for short or long regions of sequence homology in the recombining DNA templates, and may also stimulate the activity of DNA ligases and/or restrict the nuclease activity of MRE11A to prevent nucleolytic degradation past a given point. The complex may also be required for DNA damage signaling via activation of the ATM kinase. In telomeres the MRN complex may modulate t-loop formation
DNA repair protein RAD50 (RAD50, UniProt Q92878), EC 3.6.-.-. Component of the MRN complex, which plays a central role in double-strand break (DSB) repair, DNA recombination, maintenance of telomere integrity and meiosis. The complex possesses single-strand endonuclease activity and double-strand-specific 3'-5' exonuclease activity, which are provided by MRE11A. RAD50 may be required to bind DNA ends and hold them in close proximity. This could facilitate searches for short or long regions of sequence homology in the recombining DNA templates, and may also stimulate the activity of DNA ligases and/or restrict the nuclease activity of MRE11A to prevent nucleolytic degradation past a given point. The complex may also be required for DNA damage signaling via activation of the ATM kinase. In telomeres the MRN complex may modulate t-loop formation.
Telomeric repeat-binding factor 2 (TERF2, UniProt Q15554). Binds the telomeric double-stranded 5'-TTAGGG-3' repeat and plays a central role in telomere maintenance and protection against end-to-end fusion of chromosomes. In addition to its telomeric DNA-binding role, required to recruit a number of factors and enzymes required for telomere protection, including the shelterin complex, TERF2IP/RAP1 and DCLRE1B/Apollo. Component of the shelterin complex (telosome) that is involved in the regulation of telomere length and protection. Shelterin associates with arrays of double-stranded 5'-TTAGGG-3' repeats added by telomerase and protects chromosome ends; without its protective activity, telomeres are no longer hidden from the DNA damage surveillance and chromosome ends are inappropriately processed by DNA repair pathways. Together with DCLRE1B/Apollo, plays a key role in telomeric loop (T loop) formation by generating 3' single-stranded overhang at the leading end telomeres: T loops have been proposed to protect chromosome ends from degradation and repair. Required both to recruit DCLRE1B/Apollo to telomeres and activate the exonuclease activity of DCLRE1B/Apollo. Preferentially binds to positive supercoiled DNA. Together with DCLRE1B/Apollo, required to control the amount of DNA topoisomerase (TOP1, TOP2A and TOP2B) needed for telomere replication during fork passage and prevent aberrant telomere topology. Recruits TERF2IP/RAP1 to telomeres, thereby participating in to repressing homology-directed repair (HDR), which can affect telomere length.
Telomeric repeat-binding factor 2-interacting protein 1 (TERF2IP, UniProt Q9NYB0). Acts both as a regulator of telomere function and as a transcription regulator. Involved in the regulation of telomere length and protection as a component of the shelterin complex (telosome). In contrast to other components of the shelterin complex, it is dispensible for telomere capping and does not participate in the protection of telomeres against non-homologous end-joining (NHEJ)-mediated repair. Instead, it is required to negatively regulate telomere recombination and is essential for repressing homology-directed repair (HDR), which can affect telomere length. Does not bind DNA directly: recruited to telomeric double-stranded 5'-TTAGGG-3' repeats via its interaction with TERF2. Independently of its function in telomeres, also acts as a transcription regulator: recruited to extratelomeric 5'-TTAGGG-3' sites via its association with TERF2 or other factors, and regulates gene expression. When cytoplasmic, associates with the I-kappa-B-kinase (IKK) complex and acts as a regulator of the NF-kappa-B signaling by promoting IKK-mediated phosphorylation of RELA/p65, leading to activate expression of NF-kappa-B target genes.
TERF1-interacting nuclear factor 2 (TINF2, UniProt Q9BSI4). Component of the shelterin complex (telosome) that is involved in the regulation of telomere length and protection. Shelterin associates with arrays of double-stranded TTAGGG repeats added by telomerase and protects chromosome ends; without its protective activity, telomeres are no longer hidden from the DNA damage surveillance and chromosome ends are inappropriately processed by DNA repair pathways. Plays a role in shelterin complex assembly. Isoform 1 may have additional role in tethering telomeres to the nuclear matrix.
X-ray repair cross-complementing protein 5 (XRCC5, UniProt P13010), EC 3.6.4.-. Single-stranded DNA-dependent ATP-dependent helicase. Has a role in chromosome translocation. The DNA helicase II complex binds preferentially to fork-like ends of double-stranded DNA in a cell cycle-dependent manner. It works in the 3'-5' direction. Binding to DNA may be mediated by XRCC6. Involved in DNA non-homologous end joining (NHEJ) required for double-strand break repair and V(D)J recombination. The XRCC5/6 dimer acts as regulatory subunit of the DNA-dependent protein kinase complex DNA-PK by increasing the affinity of the catalytic subunit PRKDC to DNA by 100-fold. The XRCC5/6 dimer is probably involved in stabilizing broken DNA ends and bringing them together. The assembly of the DNA-PK complex to DNA ends is required for the NHEJ ligation step. In association with NAA15, the XRCC5/6 dimer binds to the osteocalcin promoter and activates osteocalcin expression. The XRCC5/6 dimer probably also acts as a 5'-deoxyribose-5-phosphate lyase (5'-dRP lyase), by catalyzing the beta-elimination of the 5' deoxyribose-5-phosphate at an abasic site near double-strand breaks. XRCC5 probably acts as the catalytic subunit of 5'-dRP activity, and allows to 'clean' the termini of abasic sites, a class of nucleotide damage commonly associated with strand breaks, before such broken ends can be joined. The XRCC5/6 dimer together with APEX1 acts as a negative regulator of transcription.
X-ray repair cross-complementing protein 6 (XRCC6, UniProt P12956), EC 3.6.4.-; 4.2.99.-. Single-stranded DNA-dependent ATP-dependent helicase. Has a role in chromosome translocation. The DNA helicase II complex binds preferentially to fork-like ends of double-stranded DNA in a cell cycle-dependent manner. It works in the 3'-5' direction. Binding to DNA may be mediated by XRCC6. Involved in DNA non-homologous end joining (NHEJ) required for double-strand break repair and V(D)J recombination. The XRCC5/6 dimer acts as regulatory subunit of the DNA-dependent protein kinase complex DNA-PK by increasing the affinity of the catalytic subunit PRKDC to DNA by 100-fold. The XRCC5/6 dimer is probably involved in stabilizing broken DNA ends and bringing them together. The assembly of the DNA-PK complex to DNA ends is required for the NHEJ ligation step. Required for osteocalcin gene expression. Probably also acts as a 5'-deoxyribose-5-phosphate lyase (5'-dRP lyase), by catalyzing the beta-elimination of the 5' deoxyribose-5-phosphate at an abasic site near double-strand breaks. 5'-dRP lyase activity allows to 'clean' the termini of abasic sites, a class of nucleotide damage commonly associated with strand breaks, before such broken ends can be joined. The XRCC5/6 dimer together with APEX1 acts as a negative regulator of transcription.